Organism: Homo sapiens
Source: miRTarBase
Content: experimentally tested microRNA to target interactions; genes are those of the organism named

Repressed targets with strong evidence (2):
- CXCL11 (C-X-C motif chemokine ligand 11): Luciferase reporter assay, Western blotting (site aaauacagucuuccuGAAUGAAu); PMID 33469358
- GJA1 (gap junction protein alpha 1): Luciferase reporter assay, qRT-PCR, Western blot; PMID 26025955

Weak evidence from HITS-CLIP, PMID 19536157 (7):
AKR1D1, EN2, KLHL5, MED23, NINJ1, SSH3, ZNF799

Weak evidence from HITS-CLIP, PMID 23313552 (3):
CDK6, EBNA1BP2, CCDC71L

Weak evidence from HITS-CLIP, PMID 23824327 (18):
- AK2 (adenylate kinase 2)
- CCDC6 (coiled-coil domain containing 6)
- DENND5B (DENN domain containing 5B)
- EDN1 (endothelin 1)
- EIF2B2 (eukaryotic translation initiation factor 2B subunit beta)
- FAAP24 (FA core complex associated protein 24)
- GPR45 (G protein-coupled receptor 45)
- HNRNPC (heterogeneous nuclear ribonucleoprotein C)
- NAV2 (neuron navigator 2)
- NEURL1B (neuralized E3 ubiquitin protein ligase 1B)
- PALLD (palladin, cytoskeletal associated protein)
- PLCG1 (phospholipase C gamma 1)
- SHISA6 (shisa family member 6)
- SIGLEC10 (sialic acid binding Ig like lectin 10)
- TAPBP (TAP binding protein)
- TMEM107 (transmembrane protein 107)
- TRABD2A (TraB domain containing 2A)
- TSC1 (TSC complex subunit 1)

Weak evidence from HITS-CLIP, PMID 24906430 (1):
NR2E1

Weak evidence from PAR-CLIP, PMID 20371350 (4):
- CBX6 (chromobox 6)
- SIVA1 (SIVA1 apoptosis inducing factor)
- SLC30A9 (solute carrier family 30 member 9)
- TXNRD1 (thioredoxin reductase 1)

Weak evidence from PAR-CLIP, PMID 21572407 (1):
EGLN3

Weak evidence from PAR-CLIP, PMID 22012620 (7):
COMMD6 CPT1A H1-0 IFT54 POF1B SYNPO TAF1D

Weak evidence from PAR-CLIP, PMID 22100165 (3):
- ACSL4 (acyl-CoA synthetase long chain family member 4)
- TMC7 (transmembrane channel like 7)
- ZNF70 (zinc finger protein 70)

Weak evidence from PAR-CLIP, PMID 22291592 (1):
- KIAA1614 (KIAA1614)

Weak evidence from PAR-CLIP, PMID 23446348 (3):
- MKI67 (marker of proliferation Ki-67)
- PMAIP1 (phorbol-12-myristate-13-acetate-induced protein 1)
- TCF7L2 (transcription factor 7 like 2)

Weak evidence from PAR-CLIP, PMID 23592263 (2):
ETF1, PRKAA1

Weak evidence from PAR-CLIP, PMID 24398324 (1):
- COXFA4P1 (COXFA4 pseudogene 1)

Weak evidence from PAR-CLIP, PMID 26701625 (1):
FXR1

Weak evidence from PAR-CLIP, PMID 27292025 (1):
DSC1

microRNA: hsa-miR-1298-5p
